Bromofenoxim
KEGG compound C19069

Properties
* Formula: C13H7Br2N3O6
* Exact mass: 458.8702
* Mol weight: 461.0192

Classification
* Pesticides > Obsolete pesticides > Herbicides > Phenoxy herbicides

Cross-references
* CAS: 13181-17-4
* PubChem: 124489741
* ChEBI: 82194
